Pathway: L-histidine degradation into L-glutamate
Organism: Anaeromyxobacter sp. (strain K)

Class: Amino-acid degradation

Sub-pathway: N-formimidoyl-L-glutamate from L-histidine
Step 1 of 3: Histidine ammonia-lyase, gene hutH (AnaeK_2046), UniProt B4UC43, EC 4.3.1.3
  L-histidine = trans-urocanate + NH4(+) [RHEA:21232]
  Location: Cytoplasm
  Evidence for the pathway: by sequence model
Step 3 of 3: Imidazolonepropionase, gene hutI (AnaeK_2360), UniProt B4UEL6, EC 3.5.2.7
  4-imidazolone-5-propanoate + H2O = N-formimidoyl-L-glutamate [RHEA:23660]
  Cofactors: Zn(2+), Fe(3+)
  Location: Cytoplasm
  Evidence for the pathway: by sequence model
